# daminozide
Type: synthetic organic

Targets:
- lysine demethylase 2A [KDM2A] (inhibitor, inhibition; pIC50 5.8; human; PMID 22724510)
- lysine demethylase 7A [KDM7A] (inhibitor, inhibition; pIC50 5.7; human; PMID 22724510)
- PHD finger protein 8 [PHF8] (inhibitor, inhibition; pIC50 6.3; human; PMID 22724510)